Organism: Pseudomonas aeruginosa PAO1
Location: Cytoplasmic
General function: isoprenoid catabolic process, metabolic process, leucine catabolic process, terpene catabolic process
Specific function: methylcrotonoyl-CoA carboxylase activity, biotin carboxylase activity, ATP binding, ligase activity, metal ion binding, catalytic activity, methylcrotonoyl-CoA carboxylase activity

Gene Ontology
Function: methylcrotonoyl-CoA carboxylase activity; biotin carboxylase activity; ATP binding; ligase activity; metal ion binding; catalytic activity; methylcrotonoyl-CoA carboxylase activity
Process: isoprenoid catabolic process; metabolic process; leucine catabolic process; terpene catabolic process

Protein: methylcrotonyl-CoA carboxylase, alpha-subunit (biotin-containing) alpha subunit of geranoyl-CoA carboxylase, GnyA; MccA (liuD, PA2012); also called accA; mccA; gnyA